Receptor: Klrb1c
Organism: Mus musculus
Protein name: Killer cell lectin-like receptor subfamily B member 1C

Ligands in cell-cell communication lists:
Clec1b (C-type lectin domain family 1 member B): listed by LIANA mouse consensus
Clec2d (C-type lectin domain family 2 member D): listed by CellChatDB v2; CLEC signalling; cell-cell contact; PMID 24223577
Clec2e (C-type lectin domain family 2 member E): listed by CellChatDB v2; CLEC signalling; cell-cell contact; PMID 24223577
Clec2f (C-type lectin domain family 2 member F): listed by CellChatDB v2; CLEC signalling; cell-cell contact; PMID 24223577
Clec2g (C-type lectin domain family 2 member G): listed by CellChatDB v2; CLEC signalling; cell-cell contact; PMID 24223577
Clec2h (C-type lectin domain family 2 member H): listed by CellChatDB v2; CLEC signalling; cell-cell contact; PMID 24223577
Clec2i (C-type lectin domain family 2 member I): listed by CellChatDB v2; CLEC signalling; cell-cell contact; PMID 24223577